Urate degradation in Drosophila subobscura (Fruit fly)

Class: Purine metabolism

Sub-pathway: (S)-allantoin from urate
Step 1 of 3: Uricase, gene Uro, UniProt O44111, EC 1.7.3.3
  urate + O2 + H2O = 5-hydroxyisourate + H2O2 [RHEA:21368]
  Location: Peroxisome
  Function: Catalyzes the oxidation of uric acid to 5-hydroxyisourate, which is further processed to form (S)-allantoin (By similarity). Functions in a uricolytic pathway that degrades uric acid to urea, facilitating disposal of excess nitrogen during digestion (By similarity).
  Evidence for the pathway: by similarity
